Pathway figure: Dysregulated expression of fatty acid and cholesterol synthesis genes in liver is reversed by PPARG ligand treatments
Paper: Multi-tissue, selective PPARγ modulation of insulin sensitivity and metabolic pathways in obese rats. Gene Hsiao, et al. Am J Physiol Endocrinol Metab. 2011 Jan;300(1):E164-E174. PMC3023199, F4
Automatic matches of the figure's words to Homo sapiens gene names (unchecked): SREBF1, ACACA, FAS, MVK, PMVK, POR, SQLE, LSS, ACY1, GPAM

Caption: Dysregulated expression of fatty acid and cholesterol synthesis genes in liver is reversed by PPARγ ligand treatments. A: Srebf1 expression. Data are averages normalized to LC group ± SE. *αbonf < 0.05 vs. FC group. B: red ovals, genes upregulated in FC vs. LC rats (involved in fatty acid synthesis). Green ovals, genes downregulated in FC vs. LC rats (involved in cholesterol synthesis). PPARγ ligand treatment reverses the FC group expression pattern, downregulating fatty acid synthesis genes (green-outlined ovals) and upregulating cholesterol synthesis genes (red-outlined ovals). Fill, differentially expressed in FC vs. LC groups; outline, differentially expressed in ≥1 PPARγ ligand-treated group compared with FC group. Asterisks above ovals indicate genes that exhibit ligand-selective expression (ANOVA, P < 0.05). Pathway adapted from Horton et al. ().
